Genistein (cpd03971) in ModelSEED biochemistry

formula C15H9O5, charge -1, mass 270.0; SMILES O=c1c(-c2ccc(O)cc2)coc2cc([O-])cc(O)c12; InChIKey TZBJGXHYKVUXJN-UHFFFAOYSA-M

Synonyms: 4',5,7-trihydroxyisoflavone; 5,7,4'-Trihydroxyisoflavone; 5,7,4'-trihydroxyisoflavone; 5,7-dihydroxy-3-(4-hydroxyphenyl)-4H-chromen-4-one; 5-hydroxy-3-(4-hydroxyphenyl)-4-oxo-4H-chromen-7-olate

KEGG C06563; MetaCyc CPD-3141; ChEBI 74224

Formed in:
- Naringenin => 3 H+ + Genistein (rxn04408)
- Liquiritigenin => Genistein (rxn04410)
- 2-Hydroxy-2,3-dihydrogenistein => H2O + H+ + Genistein (rxn04608, EC 4.2.1.105)
- H2O + genistin <=> beta-D-Glucose + Genistein (rxn23866)
- H2O + genistin <=> D-Glucose + Genistein (rxn43211)
- H2O + Genistin <=> H+ + beta-D-Glucose + Genistein (rxn56765)
- NADP + (R)-dihydrogenistein <=> NADPH + 2 H+ + Genistein (rxn57675)
Consumed in:
- S-Adenosyl-L-methionine + Genistein <=> S-Adenosyl-homocysteine + H+ + Biochanin A (rxn02098, EC 2.1.1.212, 2.1.1.46)
- UDP-glucose + Genistein <=> UDP + Genistin (rxn02099, EC 2.4.1.170)
- NADPH + O2 + H+ + Genistein => H2O + NADP + 2'-Hydroxygenistein (rxn04459, EC 1.14.13.89)
- S-Adenosyl-L-methionine + Genistein <=> S-Adenosyl-homocysteine + Prunetin (rxn04609, EC 2.1.1.150)
- Genistein + UDP-GLUCOSE <=> UDP + H+ + genistin (rxn23861, EC 2.4.1.170)
- DMAPP + Genistein => PPi + H+ + Wighteone (rxn24249, EC 2.5.1.-, 2.5.1.1)
- DMAPP + Genistein => PPi + 3'-prenyl-5,7,4'-trihydroxyisoflavone (rxn24437, EC 2.5.1.-, 2.5.1.1)
- DMAPP + Genistein => PPi + 8-prenyl-5,7,4'-trihydroxyisoflavone (rxn24438, EC 2.5.1.-, 2.5.1.1)
- UDP-glucose + Genistein <=> UDP + H+ + genistin (rxn37237, EC 2.4.1.170)
- O2 + Genistein + Reduced flavin <=> H2O + H+ + 2'-Hydroxygenistein + Flavin (rxn46478)
- O2 + Genistein + reduced [NADPH--hemoprotein reductase] <=> H2O + H+ + 2'-Hydroxygenistein + oxidized [NADPH--hemoprotein reductase] (rxn54029)